Reaction: (6S)-5,6,7,8-tetrahydrofolate + NADP(+) = folate + NADPH
Not balanced or not checked.
Compounds:
- (6S)-5,6,7,8-tetrahydrofolate (MNXM1103936; chebi:57453), C19H21N7O6, charge -2, SMILES NC1=NC2=C(N[C@@H](CNC3=CC=C(C(=O)N[C@@H](CCC(=O)[O-])C(=O)[O-])C=C3)CN2)C(=O)N1
- NADP(+) (MNXM5; chebi:58349), C21H25N7O17P3, charge -3, SMILES NC(=O)C1=CC=C[N+]([C@@H]2O[C@H](COP(=O)([O-])OP(=O)([O-])OC[C@H]3O[C@@H](N4C=NC5=C4N=CN=C5N)[C@H](OP(=O)([O-])[O-])[C@@H]3O)[C@@H](O)[C@H]2O)=C1
- folate (MNXM617; chebi:62501), C19H17N7O6, charge -2, SMILES NC1=NC2=C(N=C(CNC3=CC=C(C(=O)N[C@@H](CCC(=O)[O-])C(=O)[O-])C=C3)C=N2)C(=O)N1
- NADPH (MNXM738702; chebi:57783), C21H26N7O17P3, charge -4, SMILES NC(=O)C1=CN([C@@H]2O[C@H](COP(=O)([O-])OP(=O)([O-])OC[C@H]3O[C@@H](N4C=NC5=C4N=CN=C5N)[C@H](OP(=O)([O-])[O-])[C@@H]3O)[C@@H](O)[C@H]2O)C=CC1

The same reaction in each source database:
- ModelSEED: NADP + Tetrahydrofolate = NADPH + 3 H+ + Folate

Names: R_5_6_7_8_Tetrahydrofolate_NADP__oxidoreductase; 5,6,7,8-Tetrahydrofolate:NADP+ oxidoreductase; R_5_6_7_8_Tetrahydrofolate_NADP_oxidoreductase; R_R00940_c; dihydrofolate reductase
EC numbers: 1.5.1.3 (dihydrofolate reductase)
Source identifiers: ModelSEED rxn00687
MetaNetX MNXR144500
